Pathway figure: Brief illustration of respiration and photosynthesis sharing their metabolisms and electron transport chains in one cyanobacterial cell
Paper: Characterization of Light-Enhanced Respiration in Cyanobacteria. Ginga Shimakawa, et al. Int J Mol Sci. 2021 Jan;22(1):342. PMC7796093, F1

Caption: A brief illustration of respiration and photosynthesis sharing their metabolisms and electron transport chains in one cyanobacterial cell. To simplify the illustration, stoichiometry of each reaction and many bypasses are disregarded here. The direction of the arrows mainly follows the respiration mode. Under light conditions, photosynthetic electron transport proceeds from PSII to PSI, and Rubisco assimilates CO2 to initiate the reductive pentose phosphate pathway (also called the Calvin–Benson cycle). Conversely, the oxidative pentose phosphate pathway proceeds in sugar catabolism, producing reducing power as NADPH. Abbreviations for enzymes and the complexes are as follows: Rubisco, ribulose 1,5-bisphosphate carboxylase/oxygenase; NDH-1 and -2, type I and II NAD(P)H dehydrogenase; SDH, succinate dehydrogenase; PSII and PSI, photosystem II and I; PQ, plastoquinone; Cyt b6f, cytochrome b6f complex; PC, plastocyanin; Cyt c, cytochrome c; Cyd, cytochrome bd-type quinol oxidase; COX, cytochrome c oxidase; ATPase, ATP synthase; ARTO, alternative respiratory terminal oxidase.
